Pathway figure: Progress of Studies on Plant-Derived Polysaccharides Affecting Intestinal Barrier Function in Poultry
Paper: Progress of Studies on Plant-Derived Polysaccharides Affecting Intestinal Barrier Function in Poultry. Shiwei Guo, et al. Animals (Basel). 2022 Nov;12(22):3205. PMC9686483, F1

Caption: Synthesis pathway of SCFAs [] Reprinted with permission from Ref. [], Liu et al. (2021).
